Organism: Homo sapiens

Regulation collected from pathway and interaction resources:
Binding partners, no direction known: MTUS2 [HuRI, IntAct; PMID 25416956, 31515488]; PNMA2 [HINT, HuRI, IntAct; PMID 33961781, 32296183]

Intercellular roles and location: intracellular

Target: ZNF785
Identifier: A8K8V0
Protein name: Zinc finger protein 785